Relations between molecules in a Homo sapiens pathway from HumanCyc.
The pairs below are inferred automatically from reactions and complexes. Any citations are for those, not for the pair itself.

- CYP19A1 catalyses a step that precedes the step catalysed by CYP2A6 [PMID 4370479].
- CYP2A6 catalyses a step that precedes the step catalysed by CYP19A1 [PMID 4370479].
- testosterone is consumed under control of CYP19A1 [PMID 2171939, 4370479, 8076586, 11751016, 16030167, 16054388 and 1 more]; CYP2A6.
- Each of 19-oxotestosterone, 19-hydroxytestosterone is consumed under control of CYP19A1 [PMID 4370479]; CYP2A6.
- testosterone is used to produce 19-hydroxytestosterone.
- 19-oxotestosterone is used to produce 17beta-estradiol, formate.
- 19-hydroxytestosterone is used to produce 19-oxotestosterone.
- CYP19A1 controls production of formate [PMID 2171939, 4370479, 8076586]; 17beta-estradiol [PMID 2171939, 4370479, 8076586, 9435150, 16024248, 16030167 and 6 more]; 19-hydroxytestosterone, 19-oxotestosterone [PMID 4370479].
- CYP2A6 controls production of 17beta-estradiol, 19-hydroxytestosterone, 19-oxotestosterone, formate.

Genes (2): CYP19A1, CYP2A6
Small molecules (5): 17beta-estradiol; 19-hydroxytestosterone; 19-oxotestosterone; formate; testosterone

Pathway: estradiol biosynthesis II